Biosynthesis of platensimycin, platencin, thioplatensimycin, thioplatencin and 2 more in Streptomyces platensis

Organism: Streptomyces platensis (NCBI taxon 58346)
Biosynthetic class: terpene, Diterpene (prenyltransferases ACO31283.1; synthases ptmT1, ptmT2, ACO31279.1)
Locus: FJ655920.1, positions 4531-45738. Evidence linking the locus to the compound: Knock-out studies; Heterologous expression
Annotation: completeness complete, quality questionable.

Compounds
platensimycin: C24H27NO7, 441.1788 Da; class Aromatic amino acid/simple benzoic acid, Diterpenoid; moieties 3-amino-4-hydroxybenzoic acid, ent-Kaurene; SMILES [H][C@]12C[C@]3([H])O[C@@]1(C)C[C@@]1(C2)C=CC(=O)[C@@](C)(CCC(=O)NC2=C(O)C=CC(C(O)=O)=C2O)[C@]31[H]; bioactivity: antibacterial, inhibitor; structure evidence: NMR [PMID 16710421]; Mass spectrometry [PMID 16710421]; database ids pubchem:6857724, npatlas:NPA017180
platencin: C24H27NO6, 425.1838 Da; class Aromatic amino acid/simple benzoic acid, Diterpenoid; moieties 3-amino-4-hydroxybenzoic acid, ent-atiserene; SMILES [H][C@@]12C[C@@H]3CC[C@]1(CC3=C)C=CC(=O)[C@@]2(C)CCC(=O)NC1=C(O)C(=CC=C1O)C(O)=O; bioactivity: antibacterial, inhibitor; structure evidence: NMR [PMID 17456595]; Mass spectrometry [PMID 17456595]; database ids pubchem:44450228, npatlas:NPA012954
thioplatensimycin: C24H27NO6S, 457.1559 Da; class Aromatic amino acid/simple benzoic acid, Diterpenoid; SMILES [H][C@]12C[C@@]3(O[C@]1(C[C@]4(C=CC([C@@](CCC(NC5=C(C=CC(C(S)=O)=C5O)O)=O)([C@]34[H])C)=O)C2)C)[H]; structure evidence: NMR [PMID 29915173]; Mass spectrometry [PMID 29915173]; database ids pubchem:156582208, npatlas:NPA031369
thioplatencin: C24H27NO5S, 441.1610 Da; class Aromatic amino acid/simple benzoic acid, Diterpenoid; SMILES [H][C@@]12C[C@@H]3CC[C@@]1(C=CC([C@]2(CCC(NC4=C(C(C(S)=O)=CC=C4O)O)=O)C)=O)CC3=C; structure evidence: NMR [PMID 29915173]; Mass spectrometry [PMID 29915173]; database ids npatlas:NPA031370, pubchem:156582209
platensilin: C24H27NO6, 425.1838 Da; class Aromatic amino acid/simple benzoic acid, Diterpenoid; SMILES [H][C@@]12CC[C@@]3(C)C[C@]1(C=CC([C@]2(CCC(NC4=C(C(C(O)=O)=CC=C4O)O)=O)C)=O)C=C3; structure evidence: NMR [PMID 33314918]; Mass spectrometry [PMID 33314918]
thioplatensilin: C24H27NO5S, 441.1610 Da; class Aromatic amino acid/simple benzoic acid, Diterpenoid; SMILES [H][C@@]12CC[C@@]3(C)C[C@]1(C=CC([C@]2(CCC(NC4=C(C(C(S)=O)=CC=C4O)O)=O)C)=O)C=C3; structure evidence: NMR [PMID 33314918]; Mass spectrometry [PMID 33314918]

Genes, in cluster order
ptmO1 (ACO31265.1; 254 aa, - strand): ketoreductase. predicted role: biosynthetic, additional; domain order PKS_KR
ACO31266.1 (184 aa, - strand): PtmU1
ptmA1 (ACO31267.1; 434 aa, + strand): CoA ligase
ACO31268.1 (236 aa, + strand): PtmU2
ACO31269.1 (133 aa, - strand): PtmR2
ACO31270.1 (385 aa, - strand): PtmD
ptmA2 (ACO31271.1; 522 aa, - strand): CoA ligase. predicted role: biosynthetic, additional; domain order AMP-binding
ptmU3 (ACO31272.1; 360 aa, - strand): nonheme diiron monooxygenase
ACO31273.1 (284 aa, - strand): PtmH
ptmT1 (ACO31274.1; 308 aa, - strand): ent-atiserene synthase
ACO31275.1 (440 aa, - strand): PtmO2. predicted role: biosynthetic, additional; domains p450
ptmT2 (ACO31276.1; 533 aa, - strand): ent-copalyl diphosphate synthase
ptmO3 (ACO31277.1; 285 aa, + strand): hydroxylase. predicted role: biosynthetic, additional; domain order TauD
ptmO4 (ACO31278.1; 388 aa, + strand): dehydrogenase. predicted role: biosynthetic, additional; domains Acyl-CoA_dh_N, Acyl-CoA_dh_M, Acyl-CoA_dh_1
ACO31279.1 (309 aa, + strand): PtmT3
ACO31280.1 (430 aa, + strand): PtmO5. predicted role: biosynthetic, additional; domains p450
ACO31281.1 (355 aa, + strand): PtmR3. predicted role: biosynthetic, additional; domains APH
ACO31282.1 (280 aa, + strand): PtmO6. predicted role: biosynthetic, additional; domain order TauD
ACO31283.1 (348 aa, + strand): PtmT4. predicted role: biosynthetic, additional
ACO31284.1 (448 aa, + strand): PtmM1
ACO31285.1 (366 aa, + strand): PtmM2
ACO31286.1 (587 aa, + strand): PtmM3. predicted role: biosynthetic, additional; domains DXP_synthase_N, TPP_enzyme_C
ptmB1 (ACO31287.1; 277 aa, + strand): ADHOHP synthase
ptmB2 (ACO31288.1; 368 aa, + strand): ADHOHP synthase
ACO31289.1 (396 aa, + strand): PtmB3. predicted role: other
ACO31290.1 (291 aa, + strand): PtmC
ACO31291.1 (474 aa, - strand): PtmP1. predicted role: biosynthetic, additional
ACO31292.1 (414 aa, + strand): PtmP2. predicted role: biosynthetic, additional
ACO31293.1 (301 aa, + strand): PtmO7. predicted role: biosynthetic, additional; domain order PKS_KR
ACO31294.1 (238 aa, - strand): PtmR1. predicted role: regulatory
ACO31295.1 (278 aa, + strand): PtmO8. predicted role: biosynthetic, additional; domain order PKS_KR
ACO31296.1 (596 aa, + strand): PtmU4. predicted role: biosynthetic, additional
ptmA3 (ACO31297.1; 527 aa, + strand): PtmA3. predicted role: biosynthetic, additional; domain order AMP-binding
ACS13710.1 (404 aa, + strand): PtmP3. predicted role: biosynthetic, additional; domain order PKS_KS(Iterative-KS)
ACS13711.1 (540 aa, + strand): PtmP4. predicted role: transport
ACS13712.1 (111 aa, + strand): PtmO9

References: PMID 19164156, PMID 20232845, PMID 21825154, PMID 23157615, PMID 23361357, PMID 29915173, PMID 16710421, PMID 17456595, PMID 33314918